MNXR103965: RE3562

Reaction: diphosphate (MNXM11) + AMP (MNXM728294) + 20-CoA-20-oxo-leukotriene B4 (MNXM734695) = W-carboxy leukotriene B4 (MNXM22450) + ATP (MNXM3) + CoA (MNXM727276)
Mass and charge balanced.

The same reaction in each source database:
- BiGG RE3562C (RE3562): AMP C10H12N5O7P + Diphosphate + 20-CoA-20-oxo-leukotriene B4 = ATP C10H12N5O13P3 + Coenzyme A + W-carboxy leukotriene B4
- BiGG RE3562M (RE3562): AMP C10H12N5O7P + Diphosphate + 20-CoA-20-oxo-leukotriene B4 = ATP C10H12N5O13P3 + Coenzyme A + W-carboxy leukotriene B4
- BiGG RE3562R (RE3562): AMP C10H12N5O7P + Diphosphate + 20-CoA-20-oxo-leukotriene B4 = Coenzyme A + ATP C10H12N5O13P3 + W-carboxy leukotriene B4
- BiGG RE3562X (RE3562): AMP C10H12N5O7P + Diphosphate + 20-CoA-20-oxo-leukotriene B4 = ATP C10H12N5O13P3 + Coenzyme A + W-carboxy leukotriene B4
- VMH RE3562C: ATP + Coenzyme A + w-carboxy leukotriene B4 => AMP + Diphosphate + 20-CoA-20-oxo-leukotriene B4
- VMH RE3562M: Coenzyme A + ATP + w-carboxy leukotriene B4 => AMP + Diphosphate + 20-CoA-20-oxo-leukotriene B4
- VMH RE3562R: ATP + Coenzyme A + w-carboxy leukotriene B4 => AMP + Diphosphate + 20-CoA-20-oxo-leukotriene B4
- VMH RE3562X: Coenzyme A + ATP + w-carboxy leukotriene B4 => AMP + Diphosphate + 20-CoA-20-oxo-leukotriene B4
